ent-8alpha-hydroxylabd-13-en-15-yl diphosphate (cpd34325) in ModelSEED biochemistry

formula C20H35O8P2, charge -3, mass 465.439; SMILES C/C(=C\COP(=O)([O-])OP(=O)([O-])[O-])CC[C@@H]1[C@@](C)(O)CCC2C(C)(C)CCC[C@]21C; InChIKey ZDGVATANBJCRHY-FFIUSHDYSA-K

MetaCyc CPD-20257

Formed in:
- H2O + Geranylgeranyl diphosphate => ent-8alpha-hydroxylabd-13-en-15-yl diphosphate (rxn47684, EC 4.2.1.173)
Consumed in:
- ent-8alpha-hydroxylabd-13-en-15-yl diphosphate => PPi + (13R)-ent-8,13-epoxylabd-14-ene (rxn42001, EC 4.2.3.186)